Organism: Yersinia enterocolitica serotype O:8 / biotype 1B (strain NCTC 13174 / 8081)

Sub-pathway: UMP from uracil
Step 1 of 1: Uracil phosphoribosyltransferase, gene upp (YE1128), UniProt A1JKZ8, EC 2.4.2.9
  UMP + diphosphate = 5-phospho-alpha-D-ribose 1-diphosphate + uracil [RHEA:13017]
  Cofactors: Mg(2+)
  Regulation: Allosterically activated by GTP.
  Evidence for the pathway: by sequence model

Sub-pathway: UMP from uridine
Step 1 of 1: Uridine kinase, gene udk (YE2783), UniProt A1JTX4, EC 2.7.1.48
  uridine + ATP = UMP + ADP + H(+) [RHEA:16825]
  cytidine + ATP = CMP + ADP + H(+) [RHEA:24674]
  Location: Cytoplasm
  Evidence for the pathway: by sequence model

Pathway: UMP biosynthesis via salvage pathway (pyrimidine metabolism) in Yersinia enterocolitica serotype O:8 / biotype 1B (strain NCTC 13174 / 8081).
